NADH-ubiquinone oxidoreductase chain 4 (gene ND4, UniProt B1P078, BMDBP00291)

Organism: Bos taurus
Type: enzyme
General function: Energy production and conversion
Specific function: Core subunit of the mitochondrial membrane respiratory chain NADH dehydrogenase (Complex I) that is believed to belong to the minimal assembly required for catalysis. Complex I functions in the transfer of electrons from NADH to the respiratory chain. The immediate electron acceptor for the enzyme is believed to be ubiquinone.

Associated metabolites
NAD; Ubiquinol; QH2; NADH; Ubiquinone; Ubiquinol-6